Candidate Homo sapiens genes, from OCR of the figure and alias matching: FAS, BCL2, BID, DIABLO

Caption: A possible explanation for the extra- and intracellular origins of resistance to AD-O51.4 and TRAIL in SW480 cells. Simplified figure showing the propagation of apoptosis signals within cells. Arrows indicate the increased/decreased expression of specific proteins observed after acquisition of resistance, *—abundance significantly altered (p < 0.05) as shown on . Left panel: decreased abundance of R1 and R2 surface receptors together with an increased level of Bcl-2 result in a decreased level of Caspase-8 further decreasing Caspase-3 abundance undermining apoptosis. In addition, the decreased abundance of HSP60-p53 complex and increased abundance of cIAP-2 are observed, which suggests inhibition of mitochondrial apoptotic pathway. The same protein alterations were observed by Rozga et al. []. Right panel: addition of AD-O54.1 evokes low apoptosis response. Despite an decreased abundance of Caspase-8, increased abundance of Caspase-3 is observed leading to weak apoptosis signal propagation. The Caspase-8-independent Caspase-3 activation could be explained with the observed Fas and FasL increase, furthermore, low BIDlevels preclude mitochondrial pathway involvement in Caspase-3 activation.
Paper: Cytotoxic Efficacy and Resistance Mechanism of a TRAIL and VEGFA-Peptide Fusion Protein in Colorectal Cancer Models. Michal Kopczynski, et al. Int J Mol Sci. 2021 Mar;22(6):3160. PMC8003782, F8
Pathway figure: Possible explanation for the extra- and intracellular origins of resistance to AD-O51.4 and TRAIL in SW480 cells
